Protein: DEK (DEK proto-oncogene)
Species: Homo sapiens
Database: PhosphoSitePlus regulatory sites
Protein type: DNA replication; DNA-binding; Histone-binding; Oncoprotein; RNA splicing
UniProt: P35659

Modified sites with a known effect (4):
- T15 phosphorylation: AEGEGTPtQPASEKE | function: protein degradation; molecular association, regulation | process: RNA splicing, induced | protein binding: FBXW7 (induced) | note: regulates tropomyosin alternative splicing | PMID 21282377
- S19 phosphorylation: GTPTQPAsEKEPEMP | function: molecular association, regulation | process: RNA splicing, altered | protein binding: U2AF1 (induced) | PMID 16809543
- S32 phosphorylation: MPGPREEsEEEEDED | function: molecular association, regulation | process: RNA splicing, altered | protein binding: U2AF1 (induced) | PMID 16809543
- T67 phosphorylation: KKKVERLtMQVSSLQ | function: protein degradation; molecular association, regulation | process: RNA splicing, induced | protein binding: FBXW7 (induced) | note: regulates tropomyosin alternative splicing | PMID 21282377
